Myristoleic acid (cpd05237) in ModelSEED biochemistry

formula C14H25O2, charge -1, mass 225.0; SMILES CCCC/C=C\CCCCCCCC(=O)[O-]; InChIKey YWWVWXASSLXJHU-WAYWQWQTSA-M

Synonyms: (14:1n5); (9Z)-tetradec-9-enoate; (9Z)-Tetradecenoic acid; (9Z)-tetradecenoate; (Z)-Tetradec-9-enoic acid; (Z)-tetradec-9-enoate; 9-Tetradecenoic acid; 9-tetradecenoate

KEGG C08322; MetaCyc CPD-20392; ChEBI 32370

Formed in:
- H2O + (9Z)-tetradecenoyl-CoA => CoA + H+ + Myristoleic acid (rxn51117)
Consumed in:
- ATP + CoA + Myristoleic acid <=> PPi + AMP + (9Z)-tetradecenoyl-CoA (rxn50216)
- ATP [inside] + CoA [inside] + H+ [outside] + Myristoleic acid [outside] <=> PPi [inside] + AMP [inside] + H+ [inside] + (9Z)-tetradecenoyl-CoA [inside] (rxn53212)